Reaction: a tRNA precursor with a 5' extension + a ribonucleoside 5'-phosphate = a tRNA precursor with a 5' extension and a long 3' trailer + H2O
Not balanced or not checked.
Compounds:
- a tRNA precursor with a 5' extension (MNXM7207; metacycM:CPD0-2354)
- a ribonucleoside 5'-phosphate (MNXM737908; chebi:58043), C5H8O7P*, charge -2, SMILES [*][C@@H]1O[C@H](COP(=O)([O-])[O-])[C@@H](O)[C@H]1O
- a tRNA precursor with a 5' extension and a long 3' trailer (MNXM8463; metacycM:CPD0-2351)
- H2O (WATER; mnx:WATER), H2O, charge 0, SMILES [H]O[H]

The same reaction in each source database:
- MetaCyc: a tRNA precursor with a 5' extension and a long 3' trailer + H2O => a tRNA precursor with a 5' extension + a ribonucleoside 5'-monophosphate

Names: exoribonuclease II
EC numbers: 3.1.13.1 (exoribonuclease II)
Source identifiers: MetaCyc RXN0-4222
MetaNetX MNXR123178
